toluene degradation IV (aerobic) (via catechol)

Source: MetaCyc pathway diagram

Identifier: PWY-5178

Processes:
1. NAD+ + HMS + H2O => NADH + 2 H+ + (2Z,4E)-2-hydroxyhexa-2,4-dienedioate
   catalysed by: XylG; 2-hydroxymuconate 6-semialdehyde dehydrogenase (inhibited by Cu2+, Hg2+, iodoacetate, p-chloromercuribenzoate, Zn2+, N-ethylmaleimide); PraB
2. toluene + 2 a reduced ferredoxin [iron-sulfur] cluster + O2 + 2 H+ => H2O + 2 an oxidized ferredoxin [iron-sulfur] cluster + benzyl alcohol
   catalysed by: XylM [membrane]; NtnM
3. NAD+ + benzyl alcohol => NADH + H+ + benzaldehyde
   catalysed by: XylB (needs or is activated by Zn2+) (inhibited by N-ethylmaleimide, NADH)
4. H2O + NAD+ + benzaldehyde => benzoate + NADH + 2 H+
   catalysed by: benzaldehyde dehydrogenase / benzaldehyde oxidase (inhibited by Cu2+); NtnC; XylC; benzaldehyde dehydrogenase (inhibited by benzaldehyde [mitochondrion]); 4-hydroxybenzaldehyde dehydrogenase
5. NADH + H+ + benzoate + O2 => 3,5-cyclohexadiene-1,2-diol-1-carboxylate + NAD+
   catalysed by: benzoate 1,2-dioxygenase (XylX, XylY, XylZ); benzoate 1,2-dioxygenase (BenA, BenC, BenB)
6. 3,5-cyclohexadiene-1,2-diol-1-carboxylate + NAD+ => CO2 + NADH + catechol
   catalysed by: BenD; XylL
7. O2 + catechol => HMS + H+
   catalysed by: pyrogallol dioxygenase / catechol dioxygenase; XylE; catechol 2,3-dioxygenase
8. HMS + H2O => (2Z)-2-hydroxypenta-2,4-dienoate + formate + H+
   catalysed by: XylF
9. (2Z,4E)-2-hydroxyhexa-2,4-dienedioate <=> (3E)-2-oxohex-3-enedioate
   catalysed by: XylH; 4-oxalocrotonate tautomerase (inhibited by Ca2+, Mn2+, K+, oxaloacetate, 2-oxovalerate, 2-oxopent-4-enoate, iodoacetate, tiron, Mg2+, p-chloromercuribenzoate, Zn2+); PraC; CnbG
10. (3E)-2-oxohex-3-enedioate + H+ => CO2 + (2Z)-2-hydroxypenta-2,4-dienoate
   catalysed by: 2-oxo-3-hexenedioate decarboxylase (needs or is activated by Mg2+) (inhibited by iodoacetate, N-ethylmaleimide, tiron, Mn2+, Co2+, p-chloromercuribenzoate, ferricyanide, Fe2+); PraD; AmnE (needs or is activated by Mg2+, Mn2+) (inhibited by Fe3+, Ag+, Fe2+, Cu2+); XylI; NbaG; CnbF
11. H2O + (2Z)-2-hydroxypenta-2,4-dienoate => (S)-4-hydroxy-2-oxopentanoate
   catalysed by: TodG; CnbE; 2-oxopent-4-enoate hydratase; MhpD (needs or is activated by Mn2+) (inhibited by oxalate); AhdF (needs or is activated by Mg2+) (inhibited by Hg2+); XylJ
12. (S)-4-hydroxy-2-oxopentanoate <=> pyruvate + acetaldehyde
   catalysed by: MhpE; TodH; CmtG; 4-hydroxy-2-oxovalerate aldolase; DmpG (needs or is activated by Mn2+) (inhibited by NADH, Zn2+); XylK
13. acetaldehyde + coenzyme A + NAD+ <=> acetyl-CoA + H+ + NADH
   catalysed by: AdhE (needs or is activated by a thiol, NAD+, Fe2+, 3-pyridinecarboxaldehyde adenine dinucleotide) (inhibited by AMP, benzaldehyde, ADP-D-ribose, guaiacol); TodI; aldehyde dehydrogenase; DmpF; AdhE; 133318 [chloroplast]; MhpF; acetaldehyde dehydrogenase; CmtH; EutE
